A lipid-related gene of Homo sapiens (LIPID MAPS Proteome Database).

EC Number: 3.5.1.-
Enzyme Regulation: Activated by Ca(2+) and inhibited by Zn(2+).
Function: Hydrolyzes only phytoceramide into phytosphingosine and free fatty acid. Does not have reverse activity.
Similarity: Belongs to the alkaline ceramidase family.
Subcellular Location: Endoplasmic reticulum membrane; Multi-pass membrane protein. Golgi apparatus membrane; Multi-pass membrane protein.
Tissue Specificity: Ubiquitously expressed. Highest expression in placenta.
KEGG pathways: Sphingolipid metabolism
Reactome pathways: Sphingolipid de novo biosynthesis; Sphingolipid metabolism
GO function: phytoceramidase activity (IDA)
GO process: ceramide metabolic process (IEA); phytosphingosine biosynthetic process (IDA); positive regulation of cell proliferation (IMP); small molecule metabolic process (TAS); sphingolipid biosynthetic process (TAS); sphingolipid metabolic process (TAS); sphingosine biosynthetic process (IDA)
GO component: endoplasmic reticulum membrane (TAS); integral component of Golgi membrane (IDA); integral component of endoplasmic reticulum membrane (IDA)
Domains: Ceramidase

The entry described above is ACER3, alkaline ceramidase 3 (Homo sapiens).